SUMOylation pathway
The Function of SUMOylation and Its Role in the Development of Cancer Cells under Stress Conditions: A Systematic Review. Qi Zhao, et al. Stem Cells Int. 2020;2020:8835714. PMC7683158, F1

The SUMOylation pathway. All SUMO paralogues are synthesized as preproteins which are first cleaved by sentrin-specific proteases (SENPs) and then exposed to the carboxy-terminal diglycine (GG) motif. By consuming an ATP for activation by E1 (SAE1-SAE2), resulting in formation of a SUMO E1 thioester complex. The formation of a SUMO E1 thioester complex can be blocked by ginkgolic acid, anacardic acid, and kerriamycin B. SUMO is transferred to SUMO E2 and linked to a thioester, which can be inhibited by spectomycin B1. SUMO can be directly transferred to the target protein by Ubc9, or sometimes SUMO E3 ligases are also required to connect SUMO to the target proteins at their lysine residues, which can be inhibited by 2-D08 and reversed by SENPs.

Candidate Homo sapiens genes, from OCR of the figure and alias matching: CTNNB1, MDM2, MYC, PTEN, BRCA1
Candidate Mus musculus genes, from OCR of the figure and alias matching: Ctnnb1, Mdm2, Myc, Pten, Brca1
